A mathematical model (Vertebrata)

Compartments: PSM (size 1) FMA:69072

Species
- RA: initial 0.1; CHEBI:26536
- cyp26_mRNA: symbol M_C; initial 0.1; InterPro IPR001128; KEGG C02339; CHEBI:33699
- CYP26: symbol C; initial 0.1; GO:0008401; KEGG K12665; KEGG K12664; KEGG K07437; UniProt Q9NR63 CYP26B1; UniProt Q6V0L0 CYP26C1; UniProt O43174 CYP26A1; InterPro IPR001128
- FGF: symbol F; initial 1; GO:0005111; GO:0005105; GO:0008083; UniProt P55075 FGF8; InterPro IPR002348
- FGF_mRNA: symbol M_F; CHEBI:33699

Reactions
1. RA_synthesis (composite process): (nothing) => RA
   rate = PSM * vs1
   GO:0002138
2. RA_decay (degradation): RA => (nothing)
   rate = PSM * kd5 * RA
   GO:0034653
3. RA_deg_by_Cyp26 (degradation): RA => (nothing)
   modifier: CYP26 (raises the rate)
   rate = PSM * kd1 * RA * C
   GO:0034653, Reactome REACT_13550.1, Reactome REACT_13572.1
4. M_C_transcription (transcription): (nothing) => cyp26_mRNA
   modifier: FGF (raises the rate)
   rate = PSM * (V0 + Vsc * F^n / (Ka^n + F^n))
   GO:0009299
5. M_C_decay (degradation): cyp26_mRNA => (nothing)
   rate = PSM * kd3 * M_C
   GO:0006402
6. C_translation (translation): (nothing) => CYP26
   modifier: cyp26_mRNA (raises the rate)
   rate = PSM * ks2 * M_C
   GO:0006412
7. C_decay (degradation): CYP26 => (nothing)
   rate = PSM * kd2 * C
   GO:0030163
8. FGF_synthesis (translation): (nothing) => FGF
   modifiers: RA (lowers the rate), FGF_mRNA (raises the rate)
   rate = PSM * ks3 * M_F * Ki^m / (Ki^m + RA^m)
   GO:0006412
9. FGF_decay (degradation): FGF => (nothing)
   rate = PSM * kd4 * F
   GO:0030163

Rules and equations
- M_F = M_0 * x / L
- vs1 = ks1 * RALDH2_0 * (1 - x / L)
- rho = alpha2 / alpha1
- alpha2 = F / (F + Kr2)
- alpha1 = RA / (RA + Kr1)

Parameters
kd5 = 0 per min; kd1 = 1 per nM per min; V0 = 0.365 nM per min; Vsc = 7.1 nM per min; n = 2; Ka = 0.2 nM; kd3 = 1 per min; ks2 = 1 per min; kd2 = 0.28 per min; ks3 = 1 per min; Ki = 0.2 nM; m = 2
kd4 = 1 per min; ks1 = 1 per min; RALDH2_0 = 7.1 nM; x = 15 arbit. length; L = 50 arbit. length; M_0 = 5 nM; Kr1 = 1 nM; Kr2 = 1 nM

This is Goldbeter2007_Somitogenesis_Switch (BioModels BIOMD0000000275).

Organism: Vertebrata
Publication: PMID 17497689
Annotated as: GO:0032526, GO:0044344, GO:0001756

This is the simple model without diffusion described in th epublication
Sharp developmental thresholds defined through bistability by antagonistic gradients of retinoic acid and FGF signaling.
Goldbeter A, Gonze D, Pourquié O. Dev Dyn. 2007 Jun;236(6):1495-508. PMID: 17497689, doi:10.1016/j.jtbi.2008.01.006
Abstract:
The establishment of thresholds along morphogen gradients in the embryo is poorly understood. Using mathematical modeling, we show that mutually inhibitory gradients can generate and position sharp morphogen thresholds in the embryonic space. Taking vertebrate segmentation as a paradigm, we demonstrate that the antagonistic gradients of retinoic acid (RA) and Fibroblast Growth Factor (FGF) along the presomitic mesoderm (PSM) may lead to the coexistence of two stable steady states. Here, we propose that this bistability is associated with abrupt switches in the levels of FGF and RA signaling, which permit the synchronized activation of segmentation genes, such as mesp2, in successive cohorts of PSM cells in response to the segmentation clock, thereby defining the future segments. Bistability resulting from mutual inhibition of RA and FGF provides a molecular mechanism for the all-or-none transitions assumed in the "clock and wavefront" somitogenesis model. Given that mutually antagonistic signaling gradients are common in development, such bistable switches could represent an important principle underlying embryonic patterning.
Originally created by libAntimony v1.4 (using libSBML 3.4.1)